EC 3.1.3.91: 7-methylguanosine nucleotidase (BRENDA)
BRENDA pathways: pyrimidine metabolism
KEGG pathways: Pyrimidine metabolism
MetaCyc pathways: UTP and CTP dephosphorylation I; tunicamycin biosynthesis

Protein in Drosophila melanogaster: cN-IIIB (Q9W197) [Buschmann 2013]
Substrates and products in Drosophila melanogaster: enzyme also efficiently dephosphorylates CMP, although with lower apparent affinity, Reaction of EC 3.1.3.5. UMP and the purine nucleotides are poor substrates [Buschmann 2013]; N7-methyl-GDP + H2O -> N7-methyl-guanosine + 2 phosphate (product: 37fold less efficient than reaction with N7-methyl-GMP) [Buschmann 2013]; N7-methyl-GMP + H2O -> N7-methyl-guanosine + phosphate (product: enzyme cleaves m7GMP to 7-methylguanosine and phosphate) [Buschmann 2013]
Inhibitors (-) in Drosophila melanogaster: AMP [Buschmann 2013]; KCl [Buschmann 2013]; potassium acetate [Buschmann 2013]; potassium phosphate [Buschmann 2013]
IC50 in Drosophila melanogaster: 0.06 mM for potassium phosphate (pH 7.5, 25°C) [Buschmann 2013]; 0.52 mM for KCl (pH 7.5, 25°C) [Buschmann 2013]; 0.65 mM for potassium acetate (pH 7.5, 25°C) [Buschmann 2013]; 2 mM for AMP (pH 7.5, 25°C) [Buschmann 2013]
KM in Drosophila melanogaster: 0.013 mM for N7-methyl-GMP (pH 7.5, 25°C) [Buschmann 2013]
kcat in Drosophila melanogaster: 6.3 s-1 for N7-methyl-GMP (pH 7.5, 25°C) [Buschmann 2013]
kcat/KM in Drosophila melanogaster: 460 mM-1 s-1 for N7-methyl-GMP (pH 7.5, 25°C) [Buschmann 2013]
Source tissue in Drosophila melanogaster: embryo [Buschmann 2013]
Subunits in Drosophila melanogaster: monomer (1 * 40000, SDS-PAGE, 1 * 36300, calculated) [Buschmann 2013]
Molecular weight in Drosophila melanogaster: 36000 Da (PAGE) [Buschmann 2013]; 36300 Da (1 * 40000, SDS-PAGE, 1 * 36300, calculated) [Buschmann 2013]; 40000 Da (gel filtration) [Buschmann 2013]
pH optimum in Drosophila melanogaster: 7.5 [Buschmann 2013]
Cloning in Drosophila melanogaster: expression in S2 cell [Buschmann 2013]
Names used in Drosophila melanogaster: CG3362 [Buschmann 2013]

Protein in Homo sapiens: NT5C3A (Q9H0P0) [Buschmann 2013]
Substrates and products in Homo sapiens: enzyme also efficiently dephosphorylates CMP, Reaction of EC 3.1.3.5. UMP is a reasonable substrate, and the purine nucleotides are poor substrates [Buschmann 2013]; N7-methyl-GDP + H2O -> N7-methyl-guanosine + 2 phosphate (product: 37fold less efficient than reaction with N7-methyl-GMP) [Buschmann 2013]; N7-methyl-GMP + H2O -> N7-methyl-guanosine + phosphate (product: enzyme cleaves m7GMP to 7-methylguanosine and phosphate) [Buschmann 2013]
Activators (+) in Homo sapiens: phosphate (stimulation) [Buschmann 2013]
KM in Homo sapiens: 0.0078 mM for N7-methyl-GMP (pH 7.5, 37°C) [Buschmann 2013]
kcat in Homo sapiens: 0.24 s-1 for N7-methyl-GMP (pH 7.5, 37°C) [Buschmann 2013]
kcat/KM in Homo sapiens: 0.3 mM-1 s-1 for N7-methyl-GMP (pH 7.5, 37°C) [Buschmann 2013]
Subunits in Homo sapiens: monomer (34400, calculated) [Buschmann 2013]
Molecular weight in Homo sapiens: 34000 Da (analytical ultracentrifugation) [Buschmann 2013]; 34400 Da (34400, calculated) [Buschmann 2013]
Cloning in Homo sapiens: expression in Escherichia coli [Buschmann 2013]
Names used in Homo sapiens: cytosolic 5'-nucleotidase 3 [Buschmann 2013]; NT5C3A [Buschmann 2013]

References:
[Buschmann 2013] Buschmann, J.; Moritz, B.; Jeske, M.; Lilie, H.; Schierhorn, A.; Wahle, E. Identification of Drosophila and human 7-methyl GMP-specific nucleotidases (2013), J. Biol. Chem., 288, 2441-2451.